EC 2.5.1.B36: protoheme IX farnesyltransferase (BRENDA)
Reaction: protoheme IX + (2E,6E)-farnesyl diphosphate + H2O = heme O + diphosphate
Class: Transferases > Transferring alkyl or aryl groups, other than methyl groups > Transferring alkyl or aryl groups, other than methyl groups (only sub-subclass identified to date)
Synonyms: Cox10, CtaB, cyoE, CyoE protein, heme A:farnesyltransferase, heme B farnesyltransferase, heme o synthase, HOS, JW0418